Category: tgfbeta receptor
Organism: Homo sapiens
Source: CellPhoneDB, functional category of intercellular communication
Parent category: receptor

Members (5):
- ACVRL1, BMPR1B, BMPR2, TGFBR1, TGFBR2